[111In,90Y]DOTA-TOC
Type: peptide

Targets:
- SST2 receptor [SSTR2] (agonist, full agonist; pIC50 7.9; human; PMID 12937948)
- SST3 receptor [SSTR3] (agonist, full agonist; pIC50 6.4; human; PMID 12937948)
- SST5 receptor [SSTR5] (agonist, full agonist; pIC50 6.7; human; PMID 12937948)